Curated chemical-gene interactions, Comparative Toxicogenomics Database
Organism: Homo sapiens

The compound binds to protein:
- ADRA1B, ADRA2A, ADRA2C (PMID 20030735)
- ADRA1A (PMID 21544540)
- ADRA1D (PMID 15493479)

Interactions in context:
- the compound binds to and results in increased activity of ADRA1A protein (PMID 20030735)
- [the compound binds to and results in increased activity of ADRA1A protein] which results in increased abundance of Calcium (PMID 20030735)
- the compound inhibits the reaction [ADRA1A protein binds to Prazosin] (PMID 20030735)
- the compound inhibits the reaction [Prazosin binds to ADRA1A protein] (PMID 8196478)
- the compound inhibits the reaction [ADRA1B protein binds to Prazosin] (PMID 20030735)
- the compound inhibits the reaction [ADRA1D protein binds to Prazosin] (PMID 20030735)
- the compound inhibits the reaction [ADRA2A protein binds to 2-methoxyidazoxan] (PMID 20030735)
- the compound binds to and results in increased activity of ADRA2B protein (PMID 20030735)
- [the compound binds to and results in increased activity of ADRA2B protein] which results in increased abundance of Calcium (PMID 20030735)
- the compound inhibits the reaction [ADRA2B protein binds to 2-methoxyidazoxan] (PMID 20030735)
- the compound inhibits the reaction [ADRA2C protein binds to 2-methoxyidazoxan] (PMID 20030735)
- [CYP2C19 protein co-treated with NADP] results in increased metabolism of the compound (PMID 21177487)
- the compound inhibits the reaction [SLC22A2 protein results in increased uptake of 4-(4-dimethylaminostyryl)-1-methylpyridinium] (PMID 21599003)

Compound: Oxymetazoline (MeSH D010109)
